Pathway: L-asparagine biosynthesis
Organism: Escherichia coli O7:K1 (strain IAI39 / ExPEC)

Class: Amino-acid biosynthesis

Sub-pathway: L-asparagine from L-aspartate (ammonia route)
Step 1 of 1: Aspartate--ammonia ligase, gene asnA (ECIAI39_4348), UniProt B7NR46, EC 6.3.1.1
  L-aspartate + NH4(+) + ATP = L-asparagine + AMP + diphosphate + H(+) [RHEA:11372]
  Location: Cytoplasm
  Evidence for the pathway: by sequence model
